# IL-4 receptor-IL-4 complex, type I

Organism: Homo sapiens
Source: CORUM
Cell line: COS-7 cells
Purification: cross-linking study
Reference: PMID 8266078

IL-4Ralpha interacts with the gamma(c) chain (IL2RG) to form the IL-4 receptor type I, which is expressed on hematopoietic cells and binds IL-4 exclusively. IL2RG is also shared by the cytokines IL-2, -7, -9, -15, and -21. (PMID:10358772; 31505066)

Subunits (3):
- IL4 (interleukin 4): Interleukin-4
- IL4R (interleukin 4 receptor): Interleukin-4 receptor subunit alpha
- IL2RG (interleukin 2 receptor subunit gamma): Cytokine receptor common subunit gamma

Synonyms: IL-2Rgamma/IL-4R receptor-IL-4 complex; IL2RG-IL4-IL4R complex; Interleukin-4R-interleukin-2Rgamma receptor-interleukin-4 complex; IL4-IL4R-IL2RG complex
Functions: interleukin-4 receptor activity; immune response; cytokine-mediated signaling pathway; interleukin-4-mediated signaling pathway; T cell proliferation; B cell proliferation; regulation of receptor signaling pathway via JAK-STAT; regulation of inflammatory response; response to interleukin-4
Drugs: The monoclonal antibody dupilumab is an interleukin-4 receptor alpha subunit (IL4R) antagonist that disrupts IL-4 and IL-13 signaling to inhibit the production of pro-inflammatory cytokines (PMID: 37283511). Teceleukin and aldesleukin are recombinant interleukin-2 proteins, denileukin diftitox is a recombinant fusion protein of IL-2 combined with a diphtheria toxin fragment. All of them affect IL-2 signaling, but not IL-4 signaling. The effect of the drugs on IL2RG is only indirect. Daclizumab is humanized monoclonal antibody that targets the IL-2 receptor alpha chain (IL2RA) and has no effect on IL-4 signaling. The effect of the drug on IL2RG is only indirect.
